IDP3 (SGD:S000004954)
GO-CAM causal activity model. Organism: Saccharomyces cerevisiae S288C.

Annotated activities:
- IDP3 has isocitrate dehydrogenase (NADP+) activity [direct assay: PMID 9452501]
- IDP3 acts in fatty acid beta-oxidation [mutant phenotype: PMID 9452501]
Other statements:
- IDP3 (located in cytoplasm) [direct assay: PMID 15001388]
- IDP3 (located in mitochondrion) [high throughput direct assay: PMID 24769239]
- IDP3 (located in peroxisome) [direct assay: PMID 9452501]